norwogonin
Homo sapiens, Comparative Toxicogenomics Database, MeSH C055505

Norwogonin results in increased expression of protein:
- BAX (PMID 32862589)
- CYP1A1 (PMID 37515497)

Norwogonin results in decreased expression of protein:
- BCL2, CCNB1 (PMID 32862589)

Norwogonin results in increased susceptibility to protein:
- INS (PMID 28854906)

Effects on cell and tissue processes:
- norwogonin results in increased autophagosome organization, in Colon, Cell Line, Tumor (PMID 32862589)
- norwogonin results in decreased cellular metabolic process, in Colon, Cell Line, Tumor (PMID 32862589)
- norwogonin results in increased DNA catabolic process, endonucleolytic, in Colon, Cell Line, Tumor (PMID 32862589)
- [INS protein co-treated with norwogonin] results in increased fat cell differentiation, in 3T3-L1 Cells (PMID 28854906)
- norwogonin results in increased fat cell differentiation, in 3T3-L1 Cells (PMID 28854906)
- [norwogonin affects mitotic cell cycle process] which results in increased G2/M transition of mitotic cell cycle, in Colon, Cell Line, Tumor (PMID 32862589)
- norwogonin affects mitotic cell cycle process, in Colon, Cell Line, Tumor (PMID 32862589)
